Signalling map from SPIKE. Organism: Homo sapiens.

MAPK8 activates (+) STAT1 by phosphorylation [PMID 14963018]
MAPK8 activates (+) BID [PMID 18594987]
MAPK8 activates (+) JUN by phosphorylation. JNK (c-Jun N-terminal Kinase) phosphorylates several transcription factors including c-Jun after translocation to the nucleus.Generated from reactome catalysis protein_kinase_activity_of_JNK_P__cytosol_ and reaction Phosphorylation of c-Jun by Phospho-JNK [PMID 1460037, 9169478, 9561845, 10617656, 10871633, 12871843]
MAPK8 inhibits (-) BCL2L1 by mrna stability [PMID 18471544]
MAPK8 inhibits (-) BCL2 [PMID 18471544]
MAPK8 activates (+) BAX by phosphorylation [PMID 18471544]
MAPK8 activates (+) EGR1 [PMID 11165042]
STAT1 activates (+) CDKN1A by transcription regulation [PMID 17992189]
STAT1 activates (+) CDKN1B by transcription regulation [PMID 17992189]
RAC1 activates (+) PAK3 by physical interaction [PMID 9705280]
RAC1 activates (+) PAK6 by physical interaction [PMID 9705280]
RAC1 activates (+) PAK2 by physical interaction [PMID 9705280]
RAC1 activates (+) PAK1 by physical interaction [PMID 9705280]
RAC1 activates (+) PAK4 by physical interaction [PMID 9705280]
RAC1 activates (+) PAK5 by physical interaction [PMID 9705280]
RAC1 activates (+) STAT3 by physical interaction [PMID 11021801]
CDC42 activates (+) PAK3 by physical interaction [PMID 9705280]
CDC42 activates (+) PAK6 by physical interaction [PMID 9705280]
CDC42 activates (+) PAK2 by physical interaction [PMID 9705280]
CDC42 activates (+) PAK1 by physical interaction [PMID 9705280]
CDC42 activates (+) PAK4 by physical interaction [PMID 9705280]
CDC42 activates (+) PAK5 by physical interaction [PMID 9705280]
RAC2 activates (+) PAK3 by physical interaction [PMID 9705280]
RAC2 activates (+) PAK6 by physical interaction [PMID 9705280]
RAC2 activates (+) PAK2 by physical interaction [PMID 9705280]
RAC2 activates (+) PAK1 by physical interaction [PMID 9705280]
RAC2 activates (+) PAK4 by physical interaction [PMID 9705280]
RAC2 activates (+) PAK5 by physical interaction [PMID 9705280]
RAC3 activates (+) PAK3 by physical interaction [PMID 9705280]
RAC3 activates (+) PAK6 by physical interaction [PMID 9705280]
RAC3 activates (+) PAK2 by physical interaction [PMID 9705280]
RAC3 activates (+) PAK1 by physical interaction [PMID 9705280]
RAC3 activates (+) PAK4 by physical interaction [PMID 9705280]
RAC3 activates (+) PAK5 by physical interaction [PMID 9705280]
RHOA activates (+) PAK3 by physical interaction [PMID 9705280]
RHOA activates (+) PAK6 by physical interaction [PMID 9705280]
RHOA activates (+) PAK2 by physical interaction [PMID 9705280]
RHOA activates (+) PAK1 by physical interaction [PMID 9705280]
RHOA activates (+) PAK4 by physical interaction [PMID 9705280]
RHOA activates (+) PAK5 by physical interaction [PMID 9705280]
RHOB activates (+) PAK3 by physical interaction [PMID 9705280]
RHOB activates (+) PAK6 by physical interaction [PMID 9705280]
RHOB activates (+) PAK2 by physical interaction [PMID 9705280]
RHOB activates (+) PAK1 by physical interaction [PMID 9705280]
RHOB activates (+) PAK4 by physical interaction [PMID 9705280]
RHOB activates (+) PAK5 by physical interaction [PMID 9705280]
RHOC activates (+) PAK3 by physical interaction [PMID 9705280]
RHOC activates (+) PAK6 by physical interaction [PMID 9705280]
RHOC activates (+) PAK2 by physical interaction [PMID 9705280]
RHOC activates (+) PAK1 by physical interaction [PMID 9705280]
RHOC activates (+) PAK4 by physical interaction [PMID 9705280]
RHOC activates (+) PAK5 by physical interaction [PMID 9705280]
RHOD activates (+) PAK3 by physical interaction [PMID 9705280]
RHOD activates (+) PAK6 by physical interaction [PMID 9705280]
RHOD activates (+) PAK2 by physical interaction [PMID 9705280]
RHOD activates (+) PAK1 by physical interaction [PMID 9705280]
RHOD activates (+) PAK4 by physical interaction [PMID 9705280]
RHOD activates (+) PAK5 by physical interaction [PMID 9705280]
RHOF activates (+) PAK3 by physical interaction [PMID 9705280]
RHOF activates (+) PAK6 by physical interaction [PMID 9705280]
RHOF activates (+) PAK2 by physical interaction [PMID 9705280]
RHOF activates (+) PAK1 by physical interaction [PMID 9705280]
RHOF activates (+) PAK4 by physical interaction [PMID 9705280]
RHOF activates (+) PAK5 by physical interaction [PMID 9705280]
RHOG activates (+) PAK3 by physical interaction [PMID 9705280]
RHOG activates (+) PAK6 by physical interaction [PMID 9705280]
RHOG activates (+) PAK2 by physical interaction [PMID 9705280]
RHOG activates (+) PAK1 by physical interaction [PMID 9705280]
RHOG activates (+) PAK4 by physical interaction [PMID 9705280]
RHOG activates (+) PAK5 by physical interaction [PMID 9705280]
RHOJ activates (+) PAK3 by physical interaction [PMID 9705280]
RHOJ activates (+) PAK6 by physical interaction [PMID 9705280]
RHOJ activates (+) PAK2 by physical interaction [PMID 9705280]
RHOJ activates (+) PAK1 by physical interaction [PMID 9705280]
RHOJ activates (+) PAK4 by physical interaction [PMID 9705280]
RHOJ activates (+) PAK5 by physical interaction [PMID 9705280]
RHOQ activates (+) PAK3 by physical interaction [PMID 9705280]
RHOQ activates (+) PAK6 by physical interaction [PMID 9705280]
RHOQ activates (+) PAK2 by physical interaction [PMID 9705280]
RHOQ activates (+) PAK1 by physical interaction [PMID 9705280]
RHOQ activates (+) PAK4 by physical interaction [PMID 9705280]
RHOQ activates (+) PAK5 by physical interaction [PMID 9705280]
RHOT2 activates (+) PAK3 by physical interaction [PMID 9705280]
RHOT2 activates (+) PAK6 by physical interaction [PMID 9705280]
RHOT2 activates (+) PAK2 by physical interaction [PMID 9705280]
RHOT2 activates (+) PAK1 by physical interaction [PMID 9705280]
RHOT2 activates (+) PAK4 by physical interaction [PMID 9705280]
RHOT2 activates (+) PAK5 by physical interaction [PMID 9705280]
RHOU activates (+) PAK3 by physical interaction [PMID 9705280]
RHOU activates (+) PAK6 by physical interaction [PMID 9705280]
RHOU activates (+) PAK2 by physical interaction [PMID 9705280]
RHOU activates (+) PAK1 by physical interaction [PMID 9705280]
RHOU activates (+) PAK4 by physical interaction [PMID 9705280]
RHOU activates (+) PAK5 by physical interaction [PMID 9705280]
RHOV activates (+) PAK3 by physical interaction [PMID 9705280]
RHOV activates (+) PAK6 by physical interaction [PMID 9705280]
RHOV activates (+) PAK2 by physical interaction [PMID 9705280]
RHOV activates (+) PAK1 by physical interaction [PMID 9705280]
RHOV activates (+) PAK4 by physical interaction [PMID 9705280]
RHOV activates (+) PAK5 by physical interaction [PMID 9705280]
RND1 activates (+) PAK3 by physical interaction [PMID 9705280]
RND1 activates (+) PAK6 by physical interaction [PMID 9705280]
RND1 activates (+) PAK2 by physical interaction [PMID 9705280]
RND1 activates (+) PAK1 by physical interaction [PMID 9705280]
RND1 activates (+) PAK4 by physical interaction [PMID 9705280]
RND1 activates (+) PAK5 by physical interaction [PMID 9705280]
RND2 activates (+) PAK3 by physical interaction [PMID 9705280]
RND2 activates (+) PAK6 by physical interaction [PMID 9705280]
RND2 activates (+) PAK2 by physical interaction [PMID 9705280]
RND2 activates (+) PAK1 by physical interaction [PMID 9705280]
RND2 activates (+) PAK4 by physical interaction [PMID 9705280]
RND2 activates (+) PAK5 by physical interaction [PMID 9705280]
RND3 activates (+) PAK3 by physical interaction [PMID 9705280]
RND3 activates (+) PAK6 by physical interaction [PMID 9705280]
RND3 activates (+) PAK2 by physical interaction [PMID 9705280]
RND3 activates (+) PAK1 by physical interaction [PMID 9705280]
RND3 activates (+) PAK4 by physical interaction [PMID 9705280]
RND3 activates (+) PAK5 by physical interaction [PMID 9705280]
FGF1 activates (+) FGFR3 by physical interaction [PMID 15613447]
FGF1 activates (+) FGFR2 by physical interaction [PMID 15613447]
FGF1 activates (+) FGFR4 by physical interaction [PMID 15613447]
FGF1 activates (+) FGFR1 by physical interaction [PMID 15613447]
FGF2 activates (+) FGFR3 by physical interaction [PMID 15613447]
FGF2 activates (+) FGFR2 by physical interaction [PMID 15613447]
FGF2 activates (+) FGFR4 by physical interaction [PMID 15613447]
FGF2 activates (+) FGFR1 by physical interaction [PMID 15613447]
FGF4 activates (+) FGFR3 by physical interaction [PMID 15613447]
FGF4 activates (+) FGFR2 by physical interaction [PMID 15613447]
FGF4 activates (+) FGFR4 by physical interaction [PMID 15613447]
FGF4 activates (+) FGFR1 by physical interaction [PMID 15613447]
FGF5 activates (+) FGFR3 by physical interaction [PMID 15613447]
FGF5 activates (+) FGFR2 by physical interaction [PMID 15613447]
FGF5 activates (+) FGFR4 by physical interaction [PMID 15613447]
FGF5 activates (+) FGFR1 by physical interaction [PMID 15613447]
FGF6 activates (+) FGFR3 by physical interaction [PMID 15613447]
FGF6 activates (+) FGFR2 by physical interaction [PMID 15613447]
FGF6 activates (+) FGFR4 by physical interaction [PMID 15613447]
FGF6 activates (+) FGFR1 by physical interaction [PMID 15613447]
MIR221 inhibits (-) CDKN1C. activity assay [PMID 18413744, 18521080]
MIR221 inhibits (-) ESR1. quantitative RT-PCR [PMID 18790736]
MIR221 inhibits (-) CDKN1B [PMID 18413744, 18521080]
MIR222 inhibits (-) CDKN1C. Luciferase activity assay [PMID 18413744, 18521080]
MIR222 inhibits (-) ESR1. quantitative RT-PCR [PMID 18790736]
MIR222 inhibits (-) CDKN1B. activity assay [PMID 18413744, 18521080]
MAPK10 activates (+) JUN by phosphorylation [PMID 11369511]
MAPK10 activates (+) EGR1 [PMID 11165042]
MAPK9 activates (+) JUN by phosphorylation [PMID 11369511]
MAPK9 activates (+) EGR1 [PMID 11165042]
MIR106A inhibits (-) STAT3 [PMID 19073166]
MIR106A inhibits (-) CDKN1A [PMID 18212054, 18328430]
MIR106B inhibits (-) STAT3 [PMID 19073166]
MIR106B inhibits (-) CDKN1A. Luciferase activity assay [PMID 18212054, 18328430]
MIR17 inhibits (-) STAT3 [PMID 19073166]
MIR17 inhibits (-) CDKN1A. phenotypic analysis of target gene [PMID 18212054, 18328430]
MIR18A inhibits (-) STAT3 [PMID 19073166]
MIR18A inhibits (-) CDKN1A [PMID 18212054, 18328430]
MIR18B inhibits (-) STAT3 [PMID 19073166]
MIR18B inhibits (-) CDKN1A [PMID 18212054, 18328430]
MIR20A inhibits (-) STAT3 [PMID 19073166]
MIR20A inhibits (-) CDKN1A [PMID 18212054, 18328430]
MIR20B inhibits (-) STAT3 [PMID 19073166]
MIR20B inhibits (-) CDKN1A [PMID 18212054, 18328430]
MIR93 inhibits (-) STAT3 [PMID 19073166]
MIR93 inhibits (-) CDKN1A. quantitative RT-PCR [PMID 18212054, 18328430]
STAT3 activates (+) BCL2L1 by transcription regulation [PMID 11994401]
STAT3 activates (+) BCL2 by transcription regulation [PMID 11994401]
STAT3 activates (+) EGR1 by transcription regulation [PMID 17129668]
NEUROD1 activates (+) NTRK2 by transcription regulation [PMID 16251211]
NEUROD1 activates (+) CDKN1A by transcription regulation [PMID 16251211]
STAT6 activates (+) ARG1 by translational regulation [PMID 17312100]
STAT6 activates (+) GATA3 by translational regulation [PMID 17312100]
Ternary Complex Factor activates (+) FOS by transcription regulation [PMID 14693367]
Ternary Complex Factor activates (+) EGR1 by transcription regulation [PMID 14693367]
protein kinase, cAMP-dependent activates (+) RELA by phosphorylation [PMID 9660950]
protein kinase, cAMP-dependent inhibits (-) APC by phosphorylation [PMID 15649893]
ATM activates (+) SP1 by phosphorylation [PMID 18171990, 18619531]
SP1 activates (+) GDF15 by transcription regulation [PMID 11895857]
SP1 activates (+) CDKN1A by transcription regulation. synergism with p53 [PMID 17026958]
BAD inhibits (-) BCL2 by physical interaction [PMID 7834748, 9463381, 11483855, 11583631]
BCL2 inhibits (-) BAX [PMID 8358790, 9111042, 9463381]
BIRC2 inhibits (-) CASP3 by physical interaction [PMID 9990849]
BIRC3 inhibits (-) CASP3 by physical interaction [PMID 9990849]
BIRC5 inhibits (-) CASP3 by physical interaction [PMID 9990849]
BIRC6 inhibits (-) CASP3 by physical interaction [PMID 9990849]
BIRC7 inhibits (-) CASP3 by physical interaction [PMID 9990849]
BIRC8 inhibits (-) CASP3 by physical interaction [PMID 9990849]
BLK regulates (effect not stated) CTNNB1 by transcription regulation [PMID 18815812]
CASP8 activates (+) CASP3 by proteolytic processing [PMID 9765224, 11437602]
CREBBP activates (+) NFE2L2 by physical interaction [PMID 11154691]
FGR regulates (effect not stated) CTNNB1 by transcription regulation [PMID 18815812]
FOXI1 activates (+) SIX1 by transcription regulation [PMID 17035528]
FYN regulates (effect not stated) CTNNB1 by transcription regulation [PMID 18815812]
HCK regulates (effect not stated) CTNNB1 by transcription regulation [PMID 18815812]
LCK regulates (effect not stated) CTNNB1 by transcription regulation [PMID 18815812]
LYN regulates (effect not stated) CTNNB1 by transcription regulation [PMID 18815812]
MAPK1 activates (+) EGR1 [PMID 11165042]
MAPK3 activates (+) EGR1 [PMID 11165042]
MAPK4 activates (+) EGR1 [PMID 11165042]
MAPK6 activates (+) EGR1 [PMID 11165042]
MAPK7 activates (+) EGR1 [PMID 11165042]
EGR1 activates (+) ID3 by transcription regulation [PMID 12165491]
EGR1 activates (+) EGFR by transcription regulation [PMID 11830539]
EGR1 activates (+) IGF2 by transcription regulation [PMID 12384981]
EGR1 activates (+) PDGFA by transcription regulation [PMID 12384981]
EGR1 activates (+) TGFB1 by transcription regulation [PMID 12384981]
EGR1 activates (+) TP53 by transcription regulation [PMID 12384981]
EGR1 activates (+) CDKN1A by transcription regulation [PMID 12690110]
PDGFA activates (+) platelet-derived growth factor receptor by physical interaction [PMID 19931527, 21357737]
MIR433 inhibits (-) FGF20 [PMID 18252210]
FGF20 activates (+) FGFR3 by physical interaction [PMID 15613447]
FGF20 activates (+) FGFR2 by physical interaction [PMID 15613447]
FGF20 activates (+) FGFR4 by physical interaction [PMID 15613447]
FGF20 activates (+) FGFR1 by physical interaction [PMID 15613447]
MPG inhibits (-) ESR1 by transcription regulation [PMID 17129768]
NAIP inhibits (-) CASP3 by physical interaction [PMID 9990849]
PAX6 activates (+) MAF by transcription regulation [PMID 12128206]
PDGFB activates (+) platelet-derived growth factor receptor by physical interaction [PMID 19931527, 21357737]
PDGFC activates (+) platelet-derived growth factor receptor by physical interaction [PMID 19931527, 21357737]
PDGFD activates (+) platelet-derived growth factor receptor by physical interaction [PMID 19931527, 21357737]
SRC regulates (effect not stated) CTNNB1 by transcription regulation [PMID 18815812]
TNF activates (+) TNFRSF1B by physical interaction [PMID 15450251]
VDR activates (+) CASP3 [PMID 18259074]
YES1 regulates (effect not stated) CTNNB1 by transcription regulation [PMID 18815812]
cAMP activates (+) ATF2 [PMID 17185372]
SIX1 inhibits (-) DACH2 by transcription regulation [PMID 14695375]
SIX1 activates (+) OTX1 by transcription regulation [PMID 14695375]
SIX1 inhibits (-) HMX3 by translational regulation [PMID 14695375]
SIX1 activates (+) OTX2 by transcription regulation [PMID 14695375]
SIX1 activates (+) LFNG by translational regulation [PMID 14695375]
SIX1 activates (+) DACH1 by transcription regulation [PMID 17035528]
SIX1 inhibits (-) EYA1 by transcription regulation [PMID 17035528]
SIX1 activates (+) FGF3 [PMID 12874121]
SIX1 activates (+) GATA3 by dephosphorylation [PMID 12874121]
SIX1 activates (+) FGF10 by dephosphorylation [PMID 12874121]
SIX1 activates (+) PAX2 by transcription regulation [PMID 17035528]
SIX1 inhibits (-) DLX5 by transcription regulation [PMID 14695375]
SIX1 activates (+) BMP4 [PMID 12874121]
EYA1 activates (+) FGF3 by transcription regulation [PMID 12874121]
FGF3 activates (+) FGFR3 by physical interaction [PMID 15613447]
FGF3 activates (+) FGFR2 by physical interaction [PMID 15613447]
FGF3 activates (+) FGFR4 by physical interaction [PMID 15613447]
FGF3 activates (+) FGFR1 by physical interaction [PMID 15613447]
FGF10 activates (+) FGFR3 by physical interaction [PMID 15613447]
FGF10 activates (+) FGFR2 by physical interaction [PMID 15613447]
FGF10 activates (+) FGFR4 by physical interaction [PMID 15613447]
FGF10 activates (+) FGFR1 by physical interaction [PMID 15613447]
WNT1 activates (+) SOX9 [PMID 18495817]
WNT1 activates (+) HES1 [PMID 18495817]
WNT1 activates (+) PAX2 [PMID 18495817]
WNT1 activates (+) GBX2 [PMID 18495817]
WNT1 activates (+) DLX5 [PMID 18495817]
WNT1 activates (+) NOTCH1 [PMID 18495817]
WNT1 activates (+) JAG1 [PMID 18495817]
WNT1 activates (+) PAX8 [PMID 18495817]
Caseine Kinase 2 inhibits (-) SIX1 by phosphorylation [PMID 10801845]
Caseine Kinase 2 regulates (effect not stated) NFE2L2 by transcription regulation [PMID 17512459]
Caseine Kinase 2 activates (+) TP53 by phosphorylation [PMID 15951851]
Caseine Kinase 2 activates (+) APC by phosphorylation [PMID 15649893]
Caseine Kinase 2 regulates (effect not stated) GAP43 by phosphorylation [PMID 1828073]
TP53 inhibits (-) Caseine Kinase 2 by physical interaction [PMID 11180407]
TP53 activates (+) GDF15 by transcription regulation. 'GDF15, also known as PDF, MIC1, PLAB, MIC-1, NAG-1, and PTGF?, has been reported to be a p53 target gene. Although the GDF15 promoter was activated by all p53 family member proteins, it was most strongly activated by p53.' [PMID 17276395]
TP53 activates (+) CDKN1A by transcription regulation. Extracted automatically from Kegg XML filespath:hsa04110 [PMID 12748190, 19749794, 21163364]
TP53 inhibits (-) APC by transcription regulation. Investigators also found that phosphorylation of the  Ser15 and Ser392 residues conferred p53 activation of  the adenomatosis polyposis coli (APC) gene, whereas  non-phosphorylated p53 served as a repressor of APC. [PMID 18431400]
APC inhibits (-) TCF-BETA CATENIN by physical interaction [PMID 9065401]
APC inhibits (-) CTNNB1 by physical interaction [PMID 16798748]
NOTCH1 activates (+) WNT1 [PMID 18495817]
NOTCH1 activates (+) JAG1 by transcription regulation [PMID 18495817]
NOTCH1 activates (+) BMP4 by transcription regulation [PMID 17537801]
NOTCH1 activates (+) PAX8 [PMID 18495817]
JAG1 activates (+) NOTCH1 by transcription regulation [PMID 18495817]
JAG1 activates (+) CDKN1B [PMID 16495313]
CASP9 activates (+) CASP3 by proteolytic processing [PMID 9390557]
CASP3 activates (+) CASP9 by proteolytic processing [PMID 8900201]
CASP3 activates (+) CASP6 by proteolytic processing [PMID 17899380]
CASP3 inhibits (-) PARP1 by proteolytic processing [PMID 7774019]
CASP3 activates (+) GSN by proteolytic processing. ]generates an N-terminal fragment that cleaves actin in a Ca2+ independent manner, super-active. [PMID 9323209, 9930654]
CASP3 inhibits (-) XIAP by protein degradation [PMID 15725726]
CASP3 activates (+) CASP7 by proteolytic processing [PMID 17899380]
CASP3 inhibits (-) CTNNB1 by proteolytic processing [PMID 9348292]
XIAP inhibits (-) CASP3 by ubiquitination [PMID 9230442, 9525868, 11447297, 11927604]
XIAP inhibits (-) CASP3 by physical interaction [PMID 9990849]
TNFRSF1A-RIPK1 INDUCED NOX1 consists of TNF, TRADD, RAC1
HSP90-CDC37 chaperone complex consists of CDC37

Genes (154): APC, ARG1, ATF2, ATM, BAD, BAX, BCL2, BCL2L1, BID, BIRC2, BIRC3, BIRC5, BIRC6, BIRC7, BIRC8, BLK, BMP4, CASP3, CASP6, CASP7, CASP8, CASP9, CDC37, CDC42, CDKN1A, CDKN1B, CDKN1C, CREBBP, CTNNB1, DACH1, DACH2, DLX5, EGFR, EGR1, ESR1, EYA1, FGF1, FGF10, FGF2, FGF20, FGF3, FGF4, FGF5, FGF6, FGFR1, FGFR2, FGFR3, FGFR4, FGR, FOS, FOXI1, FYN, GAP43, GATA3, GBX2, GDF15, GSN, HCK, HES1, HMX3, ID3, IGF2, JAG1, JUN, LCK, LFNG, LYN, MAF, MAFA, MAFB, MAFF, MAFG, MAFK, MAPK1, MAPK10, MAPK3, MAPK4, MAPK6, MAPK7, MAPK8, MAPK9, MIR106A, MIR106B, MIR17, MIR18A, MIR18B, MIR20A, MIR20B, MIR221, MIR222, MIR433, MIR93, MPG, NAIP, NEUROD1, NFE2L2, NOTCH1, NTRK2, OTX1, OTX2, PAK1, PAK2, PAK3, PAK4, PAK5, PAK6, PARP1, PAX1, PAX2, PAX3, PAX4, PAX5, PAX6, PAX7, PAX8, PAX9, PDGFA, PDGFB, PDGFC, PDGFD, RAC1, RAC2, RAC3, RELA, RHOA, RHOB, RHOC, RHOD, RHOF, RHOG, RHOJ, RHOQ, RHOT2, RHOU, RHOV, RND1, RND2, RND3, SIX1, SOX9, SP1, SRC, STAT1, STAT3, STAT6, TGFB1, TNF, TNFRSF1B, TP53, TRADD, VDR, WNT1, XIAP, YES1

Map: Hearing related SIX1 Interaction
Genes belonging to the Pax-Six-Eya-Dach regulatory network have been implicated in the development of the inner ear and its ganglion. Sixl is required for mouse auditory system development. During inner ear development, Sixl expression is first detected in the ventral region of the otic pit and later is restricted to the middle and ventral otic vesicle within which, respectively, the vestibular and auditory epithelia form. Sixl is also expressed in the vestibuloacoustic ganglion. At E15.5, Six1 is expressed in all sensory epithelia of the inner ear. Six1, as a key regulator of otic vesicle patterning at early embryogenesis, controls the expression domains of downstream otic genes responsible for respective inner ear structures. In addition, the Pax-Six-Eya-Dach pathway is involved in cell proliferation and survival. | ||| | | | |